# KCNU1
Organism: Homo sapiens
Identifier: A8MYU2
Protein name: Potassium channel subfamily U member 1

Regulation collected from pathway and interaction resources:
- AR (Androgen receptor) regulates transcription of KCNU1 [HTRIdb; PMID 20610535]
- FOXP3 (Forkhead box protein P3) regulates transcription of KCNU1 [HTRIdb; PMID 20554955]
- Binding partners, no direction known: KCNU1 [DIP, HINT; PMID 23129643]

Intercellular roles and location: ion channel, peripheral, plasma membrane, receptor, transmembrane, transporter